Spred2: innate immunity interactions
Curated in InnateDB. Organism: Mus musculus.

- NBR1 interacts with Spred2 (physical association). two hybrid, PMID 19822672; anti tag coimmunoprecipitation, epithelial cell, embryonic kidney cell line, PMID 19822672
- SQSTM1 interacts with Spred2 (physical association). anti tag coimmunoprecipitation, epithelial cell, embryonic kidney cell line, PMID 19822672
- Spred2 interacts with Nbr1 (physical association). anti tag coimmunoprecipitation, fibroblast, kidney, PMID 19822672